EC 2.6.1.1: aspartate transaminase (BRENDA) (part 4 of 8)

Protein in Gallus gallus: studied in [Eichele 1979, Gehring 1977, Malashkevich 1991]; different molecular forms: alpha, beta, gamma, delta, epsilon [Quiroga 1991]; cytosolic and mitochondrial isozymes [Shrawder 1973, Azzariti 1998]
Reaction and mechanism in Gallus gallus: L-aspartate + 2-oxoglutarate = oxaloacetate + L-glutamate (bi bi ping pong reaction kinetic) [Malashkevich 1991, Azzariti 1998]
Natural substrates and products in Gallus gallus: L-aspartate + 2-oxoglutarate -> oxaloacetate + L-glutamate [Eichele 1979, Gehring 1977, Malashkevich 1991, Quiroga 1991, Shrawder 1973, Azzariti 1998]
Cofactors in Gallus gallus: pyridoxal 5'-phosphate [Gehring 1977, Quiroga 1991]; pyridoxal 5'-phosphate (a pyridoxal 5'-phosphate protein) [Malashkevich 1991, Shrawder 1973]; pyridoxamine 5'-phosphate (reverse reaction) [Malashkevich 1991]; pyridoxal 5'-phosphate (bound to the active site) [Shrawder 1973]
KM in Gallus gallus: 0.088-0.095 mM for 2-oxoglutarate (pH 7.4, 30°C) [Quiroga 1991]; 2.1-2.9 mM for L-aspartate (pH 7.4, 30°C) [Quiroga 1991]; kinetics [Shrawder 1973]; 0.007 mM for 2-oxoglutarate (recombinant deletion mutant, pH 7.5, 25°C) [Azzariti 1998]; 0.08 mM for 2-oxoglutarate (recombinant mutant C166S, pH 7.5, 25°C) [Azzariti 1998]; 0.09 mM for L-aspartate (recombinant deletion mutant, pH 7.5, 25°C) [Azzariti 1998]; 0.25 mM for L-aspartate (recombinant premature isozyme pmAspAT, pH 7.5, 25°C) [Azzariti 1998]; 0.29 mM for L-aspartate (recombinant mutant C166A, pH 7.5, 25°C) [Azzariti 1998]; 0.3 mM for 2-oxoglutarate (recombinant isozyme mAspAT, pH 7.5, 25°C) [Azzariti 1998]; 0.33 mM for L-aspartate (recombinant mutant C166S, pH 7.5, 25°C) [Azzariti 1998]; 0.33 mM for 2-oxoglutarate (recombinant premature isozyme pmAspAT, pH 7.5, 25°C) [Azzariti 1998]; 0.36 mM for L-aspartate (recombinant isozyme mAspAT, pH 7.5, 25°C) [Azzariti 1998]; 0.8 mM for 2-oxoglutarate (recombinant mutant C166A, pH 7.5, 25°C) [Azzariti 1998]
kcat in Gallus gallus: 4 s-1 for 2-oxoglutarate (recombinant deletion mutant, pH 7.5, 25°C) [Azzariti 1998]; 4 s-1 for L-aspartate (recombinant deletion mutant, pH 7.5, 25°C) [Azzariti 1998]; 89 s-1 for 2-oxoglutarate (recombinant C166S mutant, pH 7.5, 25°C) [Azzariti 1998]; 89 s-1 for L-aspartate (recombinant C166S mutant, pH 7.5, 25°C) [Azzariti 1998]; 90 s-1 for 2-oxoglutarate (recombinant premature isozyme pmAspAT, pH 7.5, 25°C) [Azzariti 1998]; 90 s-1 for L-aspartate (recombinant premature isozyme pmAspAT, pH 7.5, 25°C) [Azzariti 1998]; 96 s-1 for 2-oxoglutarate (recombinant C166A mutant, pH 7.5, 25°C) [Azzariti 1998]; 96 s-1 for L-aspartate (recombinant C166A mutant, pH 7.5, 25°C) [Azzariti 1998]; 187 s-1 for 2-oxoglutarate (recombinant isozyme mAspAT, pH 7.5, 25°C) [Azzariti 1998]; 187 s-1 for L-aspartate (recombinant isozyme mAspAT, pH 7.5, 25°C) [Azzariti 1998]
Specific activity in Gallus gallus: 150 µmol/min/mg (purified, mitochondrial isozyme) [Gehring 1977]; 18.8 µmol/min/mg (purified mitochondrial isozyme from liver) [Shrawder 1973]; 22.6 µmol/min/mg (purified mitochondrial isozyme from heart) [Shrawder 1973]; 74 µmol/min/mg (purified cytosolic isozyme from liver) [Shrawder 1973]; 83.5 µmol/min/mg (purified cytosolic isozyme from heart) [Shrawder 1973]
Localisation in Gallus gallus: mitochondrion (mitochondrial isoenzyme) [Eichele 1979, Gehring 1977, Shrawder 1973]; cytosol [Malashkevich 1991, Quiroga 1991]; cytosol (cytosolic isoenzyme) [Shrawder 1973, Azzariti 1998]; cytosol (multiple catalytically active forms of the cytosolic enzyme) [Shrawder 1973]; mitochondrion (multiple catalytically active forms of mitochondrial isozyme) [Shrawder 1973]; mitochondrion (mature mAspAT and premature pmAspAT forms of the isozyme) [Azzariti 1998]
Source tissue in Gallus gallus: heart [Gehring 1977, Shrawder 1973, Azzariti 1998]; liver [Quiroga 1991, Shrawder 1973]
Variants in Gallus gallus: C166A (site-directed mutagenesis of isozyme mAspAT, decreased ability to undergo transition from the open to the closed conformation essential for the reaction mechanism, reduced reactivity with DTNB) [Azzariti 1998]; C166S (site-directed mutagenesis of isozyme mAspAT, decreased ability to undergo transition from the open to the closed conformation essential for the reaction mechanism, reduced reactivity with DTNB) [Azzariti 1998]; construction of deletion mutant DELTA3-11mAspAT of isozyme mAspAT, enhanced thermostability, reduced kcat and Km, enhanced reactivity of Cys166 with DTNB [Azzariti 1998]
pH optimum in Gallus gallus: 7.4 (assay at) [Quiroga 1991]; 7.4-7.6 [Quiroga 1991]; 8 (assay at) [Shrawder 1973]; 7.5 (recombinant enzyme, assay at) [Azzariti 1998]
Temperature optimum in Gallus gallus: 25 °C (assay at) [Gehring 1977, Azzariti 1998]; 30 °C (assay at) [Quiroga 1991]
Thermal stability in Gallus gallus: 60 °C (15 min, stable) [Quiroga 1991]; the premature form of the mitochondrial isozyme is more thermostable than the mature form [Azzariti 1998]; 70 °C (t1/2 wild-type of mature mitochondrial isozyme: 2.7 min) [Azzariti 1998]
Crystal structure in Gallus gallus: vapour diffusion method with hanging drops, protein solution: 10 mg/ml, 50 mM sodium phosphate, pH 7.5, 8-24% polyethylene glycol 2000-20000, reservoir solution: 8-24% polyethylene glycol 2000-20000, equal amounts, room temperature, X-ray structure analysis [Gehring 1977]; purified cytosolic enzyme, variation of crystallization conditions resulting in different crystal types, influence of various divalent metal ions, dioxane and non-ionic detergent beta-octylglucoside, structure analysis [Malashkevich 1991]
Cloning in Gallus gallus: expression of wild-type mAspAT and pmAspAT and mutants in Escherichia coli [Azzariti 1998]
Purification in Gallus gallus: mitochondrial isozyme [Gehring 1977, Shrawder 1973]; cytosolic isozyme [Shrawder 1973]; recombinant mAspAT, pmAspAT and mutants from Escherichia coli [Azzariti 1998]
Names used in Gallus gallus: AspAT [Azzariti 1998]

Protein in Oryza sativa: cv. Koganemasari; 2 isoenzymes: AAT-1, AAT-2 [Yagi 1993a, Yagi 1993b]; studied in [de la Torre 2006, Schlueter 2019]
Natural substrates and products in Oryza sativa: L-aspartate + 2-oxoglutarate -> oxaloacetate + L-glutamate [Yagi 1993a, Yagi 1993b]; L-aspartate + 2-oxoglutarate <=> oxaloacetate + L-glutamate [Schlueter 2019]
Substrates and products in Oryza sativa: L-aspartate + 2-oxoglutarate <=> oxaloacetate + L-glutamate [Yagi 1993a]; L-cysteine sulfinic acid + 2-oxoglutarate -> 2-oxo-3-sulfinopropionic acid + L-glutamate (63% of the activity with aspartate) [Yagi 1993a]; L-glutamate + 2-oxoglutarate -> 2-oxoglutarate + L-glutamate (L-glutamate is best amino acid donor) [Yagi 1993a]; L-phenylalanine + 2-oxoglutarate -> 2-oxo-3-phenylpropionic acid + L-glutamate (product: i.e. phenylpyruvate) [Yagi 1993a]; L-tryptophan + 2-oxoglutarate -> 3-indole-2-oxopropionic acid + L-glutamate [Yagi 1993a]; substrate specificity [Yagi 1993a]; L-aspartate + 2-oxoglutarate -> oxaloacetate + L-glutamate [de la Torre 2006]; no enzyme activity is detectable in the presence of glutamine, asparagine, alanine, histidine, leucine, methionine, lysine, arginine, tryptophan, tyrosine, phenylalanine or kynureine [de la Torre 2006]
Cofactors in Oryza sativa: pyridoxal 5'-phosphate (a pyridoxal 5'-phosphate protein) [Yagi 1993a]; pyridoxal 5'-phosphate (isozyme AAT-1: 0.87 mol per mol of subunit, isozyme AAT-2: 0.93 mol per mol of subunit) [Yagi 1993a]; pyridoxal 5'-phosphate (essential) [de la Torre 2006]; pyridoxal 5'-phosphate [Schlueter 2019]
KM in Oryza sativa: 0.043 mM for oxaloacetate (isoenzyme AAT-1) [Yagi 1993a]; 0.048 mM for oxaloacetate (isoenzyme AAT-2) [Yagi 1993a]; 0.105 mM for 2-oxoglutarate (isoenzyme AAT-2, pH 7.8, 37°C) [Yagi 1993a]; 0.11 mM for 2-oxoglutarate (isoenzyme AAT-1, pH 7.8, 37°C) [Yagi 1993a]; 2.4 mM for L-aspartate (isoenzyme AAT-1, pH 7.8, 37°C) [Yagi 1993a]; 3.7 mM for L-aspartate (isoenzyme AAT-2, pH 7.8, 37°C) [Yagi 1993a]; 5 mM for L-tryptophan (L-glutamate, isoenzyme AAT-1) [Yagi 1993a]; 13.2 mM for L-glutamate (isoenzyme AAT-2) [Yagi 1993a]
Specific activity in Oryza sativa: 390 µmol/min/mg (purified isozyme AAT-1) [Yagi 1993a]; 450 µmol/min/mg (purified isozyme AAT-2) [Yagi 1993a]
Localisation in Oryza sativa: cytosol (isoenzyme AAT-1 mainly in cytosol) [Yagi 1993b]; membrane (isozyme AAT-2, very low activity of isoenzyme AAT-1) [Yagi 1993b]; mitochondrion (isoenzyme AAT-2: major isoenzyme in mitochondria and peroxisomes) [Yagi 1993b]; peroxisome (AAT-2: major isoenzyme in mitochondria and peroxisomes, very low activity of AAT-1) [Yagi 1993b]; cytosol [de la Torre 2006]; mitochondrion [de la Torre 2006, Schlueter 2019]; cytoplasm [Schlueter 2019]; plastid [Schlueter 2019]
Source tissue in Oryza sativa: leaf [Yagi 1993a, Schlueter 2019]; root [Yagi 1993a]; seed coat (bran) [Yagi 1993a, Yagi 1993b]; stem [Yagi 1993a]
Subunits in Oryza sativa: dimer (2 * 44000, isozyme AAT-1, SDS-PAGE) [Yagi 1993a]; dimer (2 * 47000, AAT-2, SDS-PAGE) [Yagi 1993a]
Molecular weight in Oryza sativa: 44000 Da (2 * 44000, isozyme AAT-1, SDS-PAGE) [Yagi 1993a]; 47000 Da (2 * 47000, AAT-2, SDS-PAGE) [Yagi 1993a]; 88000 Da (gel filtration) [Yagi 1993a]; 88000 Da (isozyme AAT-1) [Yagi 1993a]; 94000 Da (isozyme AAT-2, gel filtration) [Yagi 1993a]; 52800 Da (calculated from amino acid sequence) [de la Torre 2006]; 53000 Da (SDS-PAGE) [de la Torre 2006]
pH optimum in Oryza sativa: 7-8 (forward reaction, isoenzymes AAT-1 and AAT-2) [Yagi 1993a]; 8-8.5 (reverse reaction, isoenzyme AAT-1) [Yagi 1993a]; 8-8.8 (reverse reaction, isoenzyme AAT-2) [Yagi 1993a]
pI in Oryza sativa: 5 (isozyme AAT-2) [Yagi 1993a]; 6.5 (isozyme AAT-1) [Yagi 1993a]
Crystal structure in Oryza sativa: concentrated isoenzyme AAT-1 solution, 10 mM Tris-HCl, pH 8.0, 1 mM 2-oxoglutarate, 2 mM KOH, 0.01 pyridoxal 5'-phosphate, 0.01% 2-mercaptoethanol, polyethylene glycol 6000 8% w/v, 4°C, 6 days [Yagi 1993a]; concentrated isoenzyme AAT-2 solution, 10 mM potassium phosphate, pH 7.0, 1 mM 2-oxoglutarate, 2 mM KOH, 0.001 mM pyridoxal 5'-phosphate, 0.01% 2-mercaptoethanol, dialysis against distilled water at 4°C for 3 days [Yagi 1993a]
Purification in Oryza sativa: 2 isoenzymes: AAT-1, AAT-2 [Yagi 1993a]
Names used in Oryza sativa: AAT [de la Torre 2006]; aspartate aminotransferase [de la Torre 2006, Schlueter 2019]; Asp AT [Schlueter 2019]; aspartate AT [Schlueter 2019]

Protein in Panicum miliaceum: at least 3 isozymes: inducible cytosolic cAspAT and mitochondrial mAspAT, and a constitutive minor plastidic pAspAT [Taniguchi 1995]; studied in [Schlueter 2019]
Natural substrates and products in Panicum miliaceum: L-aspartate + 2-oxoglutarate -> oxaloacetate + L-glutamate [Taniguchi 1995]; L-aspartate + 2-oxoglutarate <=> oxaloacetate + L-glutamate [Schlueter 2019]
Substrates and products in Panicum miliaceum: L-aspartate + 2-oxoglutarate <=> oxaloacetate + L-glutamate [Taniguchi 1995]
Cofactors in Panicum miliaceum: pyridoxal 5'-phosphate [Schlueter 2019]
KM in Panicum miliaceum: 0.023 mM for oxaloacetate (isozyme pAspAT, gamma-form, pH 8.0, 25°C) [Taniguchi 1995]; 0.03 mM for oxaloacetate (isozyme pAspAT, alpha-form, pH 8.0, 25°C) [Taniguchi 1995]; 0.033 mM for oxaloacetate (isozyme pAspAT, beta-form, pH 8.0, 25°C) [Taniguchi 1995]; 0.056 mM for oxaloacetate (isozyme mAspAT, pH 8.0, 25°C) [Taniguchi 1995]; 0.065 mM for oxaloacetate (isozyme cAspAT, alpha-form, pH 8.0, 25°C) [Taniguchi 1995]; 0.07 mM for 2-oxoglutarate (isozyme pAspAT, gamma-form, pH 8.0, 25°C) [Taniguchi 1995]; 0.075 mM for 2-oxoglutarate (isozyme pAspAT, beta-form, pH 8.0, 25°C) [Taniguchi 1995]; 0.08 mM for oxaloacetate (isozyme cAspAT, gamma-form, pH 8.0, 25°C) [Taniguchi 1995]; 0.085 mM for oxaloacetate (isozyme cAspAT, beta-form, pH 8.0, 25°C) [Taniguchi 1995]; 0.087 mM for 2-oxoglutarate (isozyme pAspAT, alpha-form, pH 8.0, 25°C) [Taniguchi 1995]; 0.13 mM for 2-oxoglutarate (isozyme mAspAT, pH 8.0, 25°C) [Taniguchi 1995]; 0.14 mM for 2-oxoglutarate (isozyme cAspAT, beta-form, pH 8.0, 25°C) [Taniguchi 1995]; 0.17 mM for 2-oxoglutarate (isozyme cAspAT, alpha-form, pH 8.0, 25°C) [Taniguchi 1995]; 0.2 mM for 2-oxoglutarate (isozyme cAspAT, gamma-form, pH 8.0, 25°C) [Taniguchi 1995]; 1.3 mM for L-aspartate (isozyme mAspAT, pH 8.0, 25°C) [Taniguchi 1995]; 2.2 mM for L-aspartate (isozyme pAsp-AT, beta-form, pH 8.0, 25°C) [Taniguchi 1995]; 2.3 mM for L-aspartate (isozyme pAsp-AT, gamma-form, pH 8.0, 25°C) [Taniguchi 1995]; 2.6 mM for L-aspartate (isozyme pAsp-AT and cAspAT, alpha-form, pH 8.0, 25°C) [Taniguchi 1995]; 3 mM for L-aspartate (isozyme cAspAT, gamma-form, pH 8.0, 25°C) [Taniguchi 1995]; 3.2 mM for L-aspartate (isozyme cAspAT, beta-form, pH 8.0, 25°C) [Taniguchi 1995]; 7.5 mM for L-glutamate (isozyme mAspAT, pH 8.0, 25°C) [Taniguchi 1995]; 13 mM for L-glutamate (isozyme cAspAT, gamma-form, pH 8.0, 25°C) [Taniguchi 1995]; 14 mM for L-glutamate (isozyme cAspAT, beta-form, pH 8.0, 25°C) [Taniguchi 1995]; 17 mM for L-glutamate (isozyme cAspAT, alpha-form, pH 8.0, 25°C) [Taniguchi 1995]; 18 mM for L-glutamate (isozyme pAspAT, gamma-form, pH 8.0, 25°C) [Taniguchi 1995]; 20 mM for L-glutamate (isozyme pAspAT, beta-form, pH 8.0, 25°C) [Taniguchi 1995]; 32 mM for L-glutamate (isozyme pAspAT, alpha-form, pH 8.0, 25°C) [Taniguchi 1995]
Specific activity in Panicum miliaceum: 178 µmol/min/mg (purified pAspAT, gamma-form) [Taniguchi 1995]; 252 µmol/min/mg (purified pAspAT, alpha-form) [Taniguchi 1995]; 322 µmol/min/mg (purified pAspAT, beta-form) [Taniguchi 1995]; 512 µmol/min/mg (purified mAspAT) [Taniguchi 1995]; 671 µmol/min/mg (purified cAspAT, alpha-form) [Taniguchi 1995]; 953 µmol/min/mg (purified cAspAT, gamma-form) [Taniguchi 1995]; 1035 µmol/min/mg (purified cAspAT, beta-form) [Taniguchi 1995]
Localisation in Panicum miliaceum: chloroplast (isozyme pAspAT, multiple forms) [Taniguchi 1995]; cytosol (multiple catalytically active forms of the cytosolic enzyme) [Taniguchi 1995]; mitochondrion (multiple catalytically active forms of mitochondrial isozyme) [Taniguchi 1995]; cytoplasm [Schlueter 2019]; mitochondrion [Schlueter 2019]; plastid [Schlueter 2019]
Source tissue in Panicum miliaceum: leaf (green, greening and etiolated: all isozymes, low content in etiolated leaves) [Taniguchi 1995]; mesocotyl (cytosolic and mitochondrial isozymes, low content) [Taniguchi 1995]; root (cytosolic isozyme, low content) [Taniguchi 1995]; leaf [Schlueter 2019]
pH optimum in Panicum miliaceum: 8 (assay at) [Taniguchi 1995]
Temperature optimum in Panicum miliaceum: 25 °C (assay at) [Taniguchi 1995]
pI in Panicum miliaceum: multiple forms of isozyme cAspAT and pAspAT have different isolelectric points, pI mAspAT: pH 4.93, pI cAspATs: pH 5.54-5.76, pI pAspATs: pH 4.94-5.13 [Taniguchi 1995]
Cloning in Panicum miliaceum: cloning and DNA-sequencing of cDNA encoding the plastidic isozyme pAspAT, DNA and amino acid sequence analysis [Taniguchi 1995]
Purification in Panicum miliaceum: isozymes mAsp-AT, cAsp-AT, and pAspAT from young green leaves [Taniguchi 1995]
Names used in Panicum miliaceum: AspAT [Taniguchi 1995]; Asp AT [Schlueter 2019]; aspartate aminotransferase [Schlueter 2019]; aspartate AT [Schlueter 2019]

Protein in Sus scrofa: studied in [Ovchinnikov 1973, Metzler 1979, Mozzarelli 1979, Eichele 1979, Arone 1977, Barra 1976, Bousova 2005, Ohgami 2007, Cárdenas-Fernandez 2012]; cytosolic and mitochondrial isozyme [Barra 1980]; mitochondrial isozyme [Izard 1990]; purified cytosolic isozyme [Kato 1996]; GOT1 (P00503) [Dajnowicz 2020, Mueser 2020]
Reaction and mechanism in Sus scrofa: L-aspartate + 2-oxoglutarate = oxaloacetate + L-glutamate (bi bi ping pong reaction kinetic) [Metzler 1979]
Natural substrates and products in Sus scrofa: L-aspartate + 2-oxoglutarate -> oxaloacetate + L-glutamate [Ovchinnikov 1973, Metzler 1979, Mozzarelli 1979, Eichele 1979, Barra 1980, Izard 1990, Barra 1976, Kato 1996, Dajnowicz 2020, Mueser 2020]; L-aspartate + 2-oxoglutarate -> oxaloacetate + L-glutamate (enzyme plays a central role in nitrogen metabolism of cells) [Arone 1977]
Substrates and products in Sus scrofa: substrate specificity [Ovchinnikov 1973]; L-aspartate + 2-oxoglutarate -> oxaloacetate + L-glutamate [Arone 1977]; L-aspartate + 2-oxoglutarate <=> oxaloacetate + L-glutamate [Izard 1990, Ohgami 2007]; L-aspartate + phenylpyruvate -> oxaloacetate + L-phenylalanine [Cárdenas-Fernandez 2012]; alpha-methyl aspartate + 2-oxoglutarate -> ? [Dajnowicz 2020]
Cofactors in Sus scrofa: pyridoxal 5'-phosphate (dependent on) [Ovchinnikov 1973, Dajnowicz 2020]; pyridoxal 5'-phosphate (a pyridoxal 5'-phosphate protein) [Ovchinnikov 1973, Kato 1996]; pyridoxal 5'-phosphate (bound to the active site) [Kato 1996]; pyridoxal 5'-phosphate [Mueser 2020]
Inhibitors (-) in Sus scrofa: N-5'-phosphopyridoxyl L-aspartate (cofactor analogue binds covalently to the enzyme) [Izard 1990]; 2-oxoglutaconate (2-oxoglutarate protects against inhibition, L-glutamate enhances the inhibitory effect; 30% inhibition at 25°C, pH 7.2, 10 mM, after 2 h; binds the active site of the pyridoxal 5'-phosphate enzyme form, cytosolic isozyme) [Kato 1996]; 2-oxoglutaconic acid dimethyl ester (15% inhibition at 25°C, pH 7.0, 10 mM, after 2 h; pyridoxal 5'-phosphate enzyme form, cytosolic isozyme) [Kato 1996]; N-ethylmaleimide (alkylation of cysteine residues) [Kato 1996]
Ki in Sus scrofa: 2 mM for 2-oxoglutaconate (cytosolic isozyme, 25°C, pH 7.2) [Kato 1996]
Specific activity in Sus scrofa: 170 µmol/min/mg (purified enzyme) [Barra 1976]; 33 units/mg [Ohgami 2007]
Localisation in Sus scrofa: cytosol (cytosolic isoenzyme) [Metzler 1979, Barra 1980, Kato 1996]; mitochondrion (mitochondrial isoenzyme) [Metzler 1979, Eichele 1979, Barra 1980, Izard 1990, Kato 1996]; mitochondrion [Mozzarelli 1979, Barra 1976]; cytoplasm [Dajnowicz 2020]
Source tissue in Sus scrofa: heart [Ovchinnikov 1973, Metzler 1979, Mozzarelli 1979, Arone 1977, Barra 1980, Barra 1976, Kato 1996, Bousova 2005, Ohgami 2007]
Subunits in Sus scrofa: dimer (2 * 46344, amino acid sequence) [Ovchinnikov 1973]; dimer (2 * 46470, SDS-PAGE) [Barra 1976]; homodimer (x-ray crystallography) [Dajnowicz 2020, Mueser 2020]
Molecular weight in Sus scrofa: 46344 Da (2 * 46344, amino acid sequence) [Ovchinnikov 1973]; 93150 Da (amino acid sequence) [Ovchinnikov 1973]; 46470 Da (2 * 46470, SDS-PAGE) [Barra 1976]
pH optimum in Sus scrofa: 7.5 (assay at) [Cárdenas-Fernandez 2012]
Temperature optimum in Sus scrofa: 37 °C (assay at) [Cárdenas-Fernandez 2012]
pI in Sus scrofa: 6.8 (theoretical value. The enzyme undergoes glycation when incubated with D-fructose leading to a shift down of pI) [Bousova 2005]
Stability in Sus scrofa: 35% decrease in activity after 5 days under the influence of 50 mM D-fructose, 46% decrease in activity under the influence of 500 mM D-fructose.The enzyme undergoes glycation when incubated with D-fructose leading to a shift down of pI. Uric acid has a protective effect against late glycation [Bousova 2005]
Crystal structure in Sus scrofa: crystals of cytosolic enzyme, or enzyme in complex with substrates, N-methylpyridoxal, and inhibitors, depression-plate and sandwich-box techniques, protein solution: 35-40 mg/ml, pH 5.4, 40 mM sodium acetate, 4% polyethylene glycol 4000-6000, with or without substrate, cofactor or inhibitor compounds, reservoir solution: 40 mM sodium acetate, pH 5.4, 8% polyethylene glycol 4000-6000, crystals appear within 1 week, spectroscopic analysis [Metzler 1979]; vapour diffusion method with hanging drops, crystals from solution: polyethylene glycol 4000 17% w/v, 10 mM glycine/NaOH, pH 9.1, microspectrophotometric equilibrium and kinetic analysis [Mozzarelli 1979]; vapour diffusion method with hanging drops, crystals from solution: 10 mg/ml protein, polyethylene glycol 4000 16-17% w/v, 10 mM sodium phosphate, pH 7.5, injection of seed crystal into the hanging drop of chicken mitochondrial aspartate aminotransferase [Eichele 1979]; crystals of enzyme-inhibitor complex, sitting drop vapour diffusion method, 4°C, protein solution: 7 mg/ml, polyethylene glycol 4000 11% w/v, 50 mM potassium phosphate, pH 7.5, reservoir solution: polyethylene glycol 4000 22% w/v, 50 mM potassium phosphate, pH 7.5, X-ray structure analysis [Izard 1990]; forced dialysis lead to crystal formation or pure protein, 8.5 mg/ml, in solution for microdiffusion, 53% (NH4)2SO4 and pH 6.0-7.0, 4°C, 2 months [Barra 1976]; hanging drop vapor diffusion method, using 8% (w/v) polyethylene glycol 6000 [Mueser 2020]
Cloning in Sus scrofa: expressed in Escherichia coli T7 Express LacIQ cells [Mueser 2020]
Purification in Sus scrofa: large-scale [Barra 1976]; Ni-NTA column chromatography [Mueser 2020]
Renaturation in Sus scrofa: reconstitution of holoenzyme after purification of apoenzyme with the inhibitor N-5'-phosphopyridoxyl L-aspartate [Izard 1990]
Application in Sus scrofa: biotechnology (an enzymatic method for the synthesis of the amino acid Phe is developed. AAT from porcine heart is immobilized by covalent attachment and entrapment, and the resulting immobilized preparations are compared to the soluble enzyme both in terms of stability and reaction efficiency) [Cárdenas-Fernandez 2012]
Names used in Sus scrofa: AST [Bousova 2005]; aspartate aminotransferase [Ohgami 2007, Dajnowicz 2020, Mueser 2020]; glutamic oxaloacetic transaminase [Ohgami 2007]; GOT [Ohgami 2007]; AAT [Cárdenas-Fernandez 2012, Dajnowicz 2020, Mueser 2020]

Protein in Triticum aestivum: studied in [Kochkina 2004]; B0FRH4, B5B1F8 (B0FRH4: plastidial isoform AAT-2; B5B1F8: cytosolic isoform AAT-3) [Maciaga 2013]
Substrates and products in Triticum aestivum: L-aspartate + 2-oxoglutarate <=> oxaloacetate + L-glutamate [Maciaga 2013]; oxaloacetate + L-glutamate <=> L-aspartate + 2-oxoglutarate [Maciaga 2013]
KM in Triticum aestivum: 0.037 mM for oxaloacetate (allozyme AAT-3a, pH 7.5, 25°C) [Maciaga 2013]; 0.039 mM for oxaloacetate (allozyme AAT-2b, pH 7.5, 25°C) [Maciaga 2013]; 0.043 mM for oxaloacetate (allozyme AAT-3c, pH 7.5, 25°C) [Maciaga 2013]; 0.052 mM for oxaloacetate (allozyme AAT-2a, pH 7.5, 25°C) [Maciaga 2013]; 0.057 mM for oxaloacetate (allozyme AAT-2c, pH 7.5, 25°C) [Maciaga 2013]; 0.057 mM for oxaloacetate (allozyme AAT-3b, pH 7.5, 25°C) [Maciaga 2013]; 0.13 mM for 2-oxoglutarate (allozyme AAT-2b, pH 7.5, 25°C) [Maciaga 2013]; 0.13 mM for 2-oxoglutarate (allozyme AAT-2c, pH 7.5, 25°C) [Maciaga 2013]; 0.13 mM for 2-oxoglutarate (allozyme AAT-3a, pH 7.5, 25°C) [Maciaga 2013]; 0.17 mM for 2-oxoglutarate (allozyme AAT-2a, pH 7.5, 25°C) [Maciaga 2013]; 0.18 mM for 2-oxoglutarate (allozyme AAT-3c, pH 7.5, 25°C) [Maciaga 2013]; 0.25 mM for 2-oxoglutarate (allozyme AAT-3b, pH 7.5, 25°C) [Maciaga 2013]; 7.1 mM for L-aspartate (allozyme AAT-3c, pH 7.5, 25°C) [Maciaga 2013]; 8.2 mM for L-glutamate (allozyme AAT-2b, pH 7.5, 25°C) [Maciaga 2013]; 8.3 mM for L-aspartate (allozyme AAT-2a, pH 7.5, 25°C) [Maciaga 2013]; 8.3 mM for L-glutamate (allozyme AAT-3a, pH 7.5, 25°C) [Maciaga 2013]; 8.5 mM for L-aspartate (allozyme AAT-2c, pH 7.5, 25°C) [Maciaga 2013]; 9.3 mM for L-aspartate (allozyme AAT-3a, pH 7.5, 25°C) [Maciaga 2013]; 9.9 mM for L-aspartate (allozyme AAT-2b, pH 7.5, 25°C) [Maciaga 2013]; 10 mM for L-aspartate (allozyme AAT-3b, pH 7.5, 25°C) [Maciaga 2013]; 12 mM for L-glutamate (allozyme AAT-2a, pH 7.5, 25°C) [Maciaga 2013]; 14 mM for L-glutamate (allozyme AAT-3c, pH 7.5, 25°C) [Maciaga 2013]; 16 mM for L-glutamate (allozyme AAT-2c, pH 7.5, 25°C) [Maciaga 2013]; 17 mM for L-glutamate (allozyme AAT-3b, pH 7.5, 25°C) [Maciaga 2013]
kcat in Triticum aestivum: 4.6 s-1 for L-aspartate (allozyme AAT-3c, pH 7.5, 25°C) [Maciaga 2013]; 4.9 s-1 for L-aspartate (allozyme AAT-3a, pH 7.5, 25°C) [Maciaga 2013]; 7 s-1 for L-aspartate (allozyme AAT-3b, pH 7.5, 25°C) [Maciaga 2013]; 88.5 s-1 for L-aspartate (allozyme AAT-2c, pH 7.5, 25°C) [Maciaga 2013]; 89.6 s-1 for L-aspartate (allozyme AAT-2a, pH 7.5, 25°C) [Maciaga 2013]; 103.8 s-1 for L-aspartate (allozyme AAT-2b, pH 7.5, 25°C) [Maciaga 2013]
kcat/KM in Triticum aestivum: 0.53 mM-1 s-1 for L-aspartate (allozyme AAT-3a, pH 7.5, 25°C) [Maciaga 2013]; 0.65 mM-1 s-1 for L-aspartate (allozyme AAT-3c, pH 7.5, 25°C) [Maciaga 2013]; 0.7 mM-1 s-1 for L-aspartate (allozyme AAT-3b, pH 7.5, 25°C) [Maciaga 2013]; 10.41 mM-1 s-1 for L-aspartate (allozyme AAT-2c, pH 7.5, 25°C) [Maciaga 2013]; 10.48 mM-1 s-1 for L-aspartate (allozyme AAT-2b, pH 7.5, 25°C) [Maciaga 2013]; 10.79 mM-1 s-1 for L-aspartate (allozyme AAT-2a, pH 7.5, 25°C) [Maciaga 2013]
Localisation in Triticum aestivum: cytosol (isolation of 3 cytosolic allozymes) [Maciaga 2013]; plastid (isolation of 3 plastidial allozymes) [Maciaga 2013]
Source tissue in Triticum aestivum: seed [Kochkina 2004]; seedling [Maciaga 2013]
Subunits in Triticum aestivum: dimer (2 * 43700, SDS-PAGE) [Maciaga 2013]; dimer (2 * 45300, SDS-PAGE) [Maciaga 2013]
Molecular weight in Triticum aestivum: 43700 Da [Maciaga 2013]; 45300 Da [Maciaga 2013]; 72400 Da (gel filtration) [Maciaga 2013]
Crystal structure in Triticum aestivum: equilibrium diffusion in a sitting drop, ammonium sulfate solution [Kochkina 2004]
Names used in Triticum aestivum: AAT-2 [Maciaga 2013]; AAT-3 [Maciaga 2013]

Protein in Phormidium lapideum: studied in [Kim 2003]
Reaction and mechanism in Phormidium lapideum: L-aspartate + 2-oxoglutarate = oxaloacetate + L-glutamate (bi bi ping pong reaction kinetic) [Kim 2003]
Natural substrates and products in Phormidium lapideum: L-aspartate + 2-oxoglutarate -> oxaloacetate + L-glutamate [Kim 2003]
Substrates and products in Phormidium lapideum: L-aspartate + 2-oxobutyrate -> oxaloacetate + 2-aminobutyrate (0.4% activity compared to 2-oxoglutarate) [Kim 2003]; L-aspartate + 2-oxoglutarate <=> oxaloacetate + L-glutamate (2-oxoglutarate is the best acceptor substrate) [Kim 2003]; L-aspartate + 2-oxoglutarate <=> oxaloacetate + L-glutamate (45% activity with L-aspartate compared to L-glutamate) [Kim 2003]; L-aspartate + 2-oxoisocaproate -> oxaloacetate + L-leucine (1.0% activity compared to 2-oxoglutarate) [Kim 2003]; L-aspartate + phenylpyruvate -> oxaloacetate + L-phenylalanine (no activity) [Kim 2003]; L-aspartate + pyruvate -> oxaloacetate + L-alanine (1.9% activity compared to 2-oxoglutarate) [Kim 2003]; L-cysteine sulfinic acid + 2-oxoglutarate -> 2-oxo-3-sulfinopropionic acid + L-glutamate (27% activity compared to L-glutamate) [Kim 2003]; L-glutamate + 2-oxoglutarate -> 2-oxoglutarate + L-glutamate (L-glutamate is best amino acid donor) [Kim 2003]; L-methionine + 2-oxoglutarate -> L-glutamate + 4-methylsulfanyl-2-oxobutyric acid (0.1% activity compared to L-glutamate) [Kim 2003]; substrate specificity [Kim 2003]; indole-3-pyruvate, p-hydroxy-phenylpyruvate, and 2-oxo-n-caproate are no substrates [Kim 2003]
Cofactors in Phormidium lapideum: pyridoxal 5'-phosphate (a pyridoxal 5'-phosphate protein) [Kim 2003]; pyridoxal 5'-phosphate (enzyme-bound) [Kim 2003]
KM in Phormidium lapideum: 0.032 mM for oxaloacetate (pH 8.0, 45°C) [Kim 2003]; 0.2 mM for 2-oxoglutarate (pH 8.0, 45°C) [Kim 2003]; 5 mM for L-aspartate (pH 8.0, 45°C) [Kim 2003]; 5.7 mM for L-glutamate (pH 8.0, 45°C) [Kim 2003]
kcat in Phormidium lapideum: 101 s-1 for L-glutamate (pH 8.0, 45°C) [Kim 2003]; 187 s-1 for L-aspartate (pH 8.0, 45°C) [Kim 2003]
Specific activity in Phormidium lapideum: 0.11 µmol/min/mg (cell extract) [Kim 2003]; 221 µmol/min/mg (purified enzyme) [Kim 2003]
Subunits in Phormidium lapideum: dimer (2 * 42000, SDS-PAGE) [Kim 2003]
Molecular weight in Phormidium lapideum: 42000 Da (2 * 42000, SDS-PAGE) [Kim 2003]; 85000 Da (gel filtration) [Kim 2003]
pH optimum in Phormidium lapideum: 8 [Kim 2003]
pH range in Phormidium lapideum: 5-8.8 [Kim 2003]
Temperature optimum in Phormidium lapideum: 80 °C [Kim 2003]
Temperature range in Phormidium lapideum: 45-85 °C (44% of maximum activity at 45°C, 80% of maximum activity at 85°C) [Kim 2003]
pI in Phormidium lapideum: 4.1 (2 forms differing in isoelectric point: form I has a pI at pH 4.1, form II at pH 4.2, kinetic mechanism) [Kim 2003]; 4.2 (2 forms differing in isoelectric point: form I has a pI at pH 4.1, form II at pH 4.2, kinetic mechanism) [Kim 2003]
Thermal stability in Phormidium lapideum: 2-oxoglutarate protects against thermal inactivation [Kim 2003]; 75 °C [Kim 2003]; 80 °C (10 min, 75% remaining activity) [Kim 2003]
Stability in Phormidium lapideum: 2-oxoglutarate stabilizes against thermal inactivation [Kim 2003]
Purification in Phormidium lapideum: 2450fold [Kim 2003]
Names used in Phormidium lapideum: AspAT [Kim 2003]

References:
[Ovchinnikov 1973] Ovchinnikov, Y.A.; Egorov, T.A.; Aldanova, N.A.; Feigina, M.Y.; Lipkin, V.M.; Abdulaev, N.G.; Grishin, E.V.; Kiselev, A.P.; Modyanov, M.N.; Braunstein, A.E.; Polyanovsky, O.L.; Nosikov, V.V. The complete amino acid sequence of cytoplasmic aspartate aminotransferase from pig heart (1973), FEBS Lett., 29, 31-34.
[Metzler 1979] Metzler, C.M.; Rogers, P.H.; Arone, A.; Martin, D.S.; Metzler, D.E. Investigation of crystalline enzyme-substrate complexes of pyridoxal phosphate-dependent enzymes (1979), Methods Enzymol., 62, 551-558.
[Yagi 1993a] Yagi, T.; Sako, M.; Moriuti, S.; Shounaka, M.; Masaki, K.; Yamamoto, S. Purification and characterization of aspartate aminotransferase isoenzymes from rice bran (1993), Biosci. Biotechnol. Biochem., 57, 2074-2080.
[Yagi 1993b] Yagi, T.; Masaki, K.; Yamamoto, S. Distribution and cellular localization of aspartate aminotransferase isoenzymes in rice (1993), Biosci. Biotechnol. Biochem., 57, 2081-2084.
[Mozzarelli 1979] Mozzarelli, A.; Ottonello, S.; Rossi, G.L.; Fasellla, P. Catalytic activity of aspartate aminotransferase in the crystal. Equilibrium and kinetic analysis (1979), Eur. J. Biochem., 98, 173-179.
[Eichele 1979] Eichele, G.; Ford, G.C.; Jansonius, J.N. Crystallization of pig mitochondrial aspartate aminotransferase by seeding with crystals of the chicken mitochondrial isoenzyme (1979), J. Mol. Biol., 135, 513-516.
[Gehring 1977] Gehring, H.; Christen, P.; Eichele, G.; Glor, M.; Jansonius, J.N.; Reimer, A.S.; Smit, J.D.G.; Thaller, C. Isolation, crystallization and preliminary crystallographic data of aspartate aminotransferase from chicken heart mitochondria (1977), J. Mol. Biol., 115, 97-101.
[Arone 1977] Arone, A.; Rogers, P.H.; Schmidt, J.; Han, C.N.; Harris, C.M.; Metzler, D.E. Preliminary crystallographic study of aspartate: 2-oxoglutarate aminotransferase from pig heart (1977), J. Mol. Biol., 112, 509-513.
[Barra 1980] Barra, D.; Bossa, F.; Doonan, S.; Fahmy, H.M.A.; Hughes, G.J.; Martini, F.; Petruzzelli, R.; Wittmann-Liebold, B. The cytosolic and mitochondrial aspartate aminotransferases from pig heart. A comparison of their primary structures, predicted secondary structures and some physical properties (1980), Eur. J. Biochem., 108, 405-414.
[Izard 1990] Izard, T.; Fol, B.; Paupit, R.A.; Jansonius, J.N. Trigonal crystals of porcine mitochondrial aspartate aminotransferase (1990), J. Mol. Biol., 215, 341-344.
[Malashkevich 1991] Malashkevich, V.N.; Sinitzina, N.I. New crystal form of cytosolic chicken aspartate aminotransferase suitable for high-resolution X-ray analysis (1991), J. Mol. Biol., 221, 61-63.
[Barra 1976] Barra, D.; Bossa, F.; Doonan, S.; Fahmy, H.M.A.; Martini, F.; Hughes, G.J. Large-scale purification and some properties of the mitochondrial aspartate aminotransferase from pig heart (1976), Eur. J. Biochem., 64, 519-526.
[Quiroga 1991] Quiroga, C.; Imperial, S.; Busquets, M.; Cortes, A. Comparison of some of the properties of the holoenzymes and apoenzymes of the molecular forms of chicken liver cytoplasmic aspartate aminotransferase (1991), Biochem. Soc. Trans., 19, 74S.
[Shrawder 1973] Shrawder, E.J.; Martinez-Carrion, M. Simultaneous isolation and characterization of chicken supernatant and mitochondrial isoenzymes of aspartate transaminase (1973), J. Biol. Chem., 248, 2140-2146.
[Taniguchi 1995] Taniguchi, M.; Kobe, A.; Kato, M.; Sugiyama, T. Aspartate aminotransferase isozymes in Panicum miliaceum L., an NAD-malic enzyme-type C4 plant: comparison of enzymatic properties primary structures, and expression patterns (1995), Arch. Biochem. Biophys., 318, 295-306.
[Kato 1996] Kato, Y.; Asano, Y.; Makar, T.K.; Cooper, A.J. Irreversible inactivation of aspartate aminotransferase by 2-oxoglutaconic acid and its dimethyl ester (1996), J. Biochem., 120, 531-539.
[Kim 2003] Kim, H.; Ikegami, K.; Nakaoka, M.; Yagi, M.; Shibata, H.; Sawa, Y. Characterization of aspartate aminotransferase from the cyanobacterium Phormidium lapideum (2003), Biosci. Biotechnol. Biochem., 67, 490-498.
[Azzariti 1998] Azzariti, A.; Vacca, R.A.; Giannattasio, S.; Merafina, R.S.; Marra, E.; Doonan, S. Kinetic properties and thermal stabilities of mutant forms of mitochondrial aspartate aminotransferase (1998), Biochim. Biophys. Acta, 1386, 29-38.
[Kochkina 2004] Kochkina, V.M. Isolation, purification, and crystallization of aspartate aminotransferase from wheat grain (2004), Biochemistry, 69, 897-900.
[Bousova 2005] Bousova, I.; Bakala, H.; Chudacek, R.; Palicka, V.; Drsata, J. Glycation-induced inactivation of aspartate aminotransferase, effect of uric acid (2005), Mol. Cell. Biochem., 278, 85-92.
[Ohgami 2007] Ohgami, N.; Upadhyay, S.; Kabata, A.; Morimoto, K.; Kusakabe, H.; Suzuki, H. Determination of the activities of glutamic oxaloacetic transaminase and glutamic pyruvic transaminase in a microfluidic system (2007), Biosens. Bioelectron., 22, 1330-1336.
[de la Torre 2006] de la Torre, F.; De Santis, L.; Suarez, M.F.; Crespillo, R.; Canovas, F.M. Identification and functional analysis of a prokaryotic-type aspartate aminotransferase: implications for plant amino acid metabolism (2006), Plant J., 46, 414-425.
[Cárdenas-Fernandez 2012] Cárdenas-Fernandez, M.; Lopez, C.; Alvaro, G.; Lopez-Santín, J. L-Phenylalanine synthesis catalyzed by immobilized aspartate aminotransferase (2012), Biochem. Eng. J., 63, 15-21.
[Maciaga 2013] Maciaga, M.; Szkop, M.; Paszkowski, A. Biochemical characterization of aspartate aminotransferase allozymes from common wheat (2013), Cent. Eur. J. Biol., 8, 1183-1193.
[Dajnowicz 2020] Dajnowicz, S.; Cheng, Y.; Daemen, L.; Weiss, K.; Gerlits, O.; Mueser, T.; Kovalevsky, A. Substrate binding stiffens aspartate aminotransferase by altering the enzyme picosecond vibrational dynamics (2020), ACS Omega, 51, 18787-18797 .
[Mueser 2020] Mueser, T.; Drago, V.; Kovalevsky, A.; Dajnowicz, S. Pyridoxal 5'-phosphate dependent reactions Analyzing the mechanism of aspartate aminotransferase (2020), Methods Enzymol., 634, 333-359 .
[Schlueter 2019] Schlueter, U.; Braeutigam, A.; Droz, J.M.; Schwender, J.; Weber, A.P.M. The role of alanine and aspartate aminotransferases in C4 photosynthesis (2019), Plant Biol., 21 Suppl 1, 64-76 .